MNXR147243: mannan exo-1,2-1,6-alpha-mannosidase

Reaction: D-mannose (MNXM1364107) + G10542 (MNXM735380) = G10540 (MNXM735378) + H2O (WATER)
Not balanced or not checked.
Compounds:
- D-mannose (MNXM1364107; chebi:4208), C6H12O6, charge 0, SMILES OC[C@H]1OC(O)[C@@H](O)[C@@H](O)[C@@H]1O
- G10542 (MNXM735380; keggG:G10542)
- G10540 (MNXM735378; keggG:G10540)
- H2O (WATER; mnx:WATER), H2O, charge 0, SMILES [H]O[H]
EC numbers: 3.2.1.137 (mannan exo-1,2-1,6-alpha-mannosidase); 3.2.1.77 (mannan 1,2-(1,3)-alpha-mannosidase)

The same reaction in each source database:
- KEGG R06150: G10540 + H2O <=> D-Mannose + G10542
